Automatic matches of the figure's words to Homo sapiens gene names (unchecked): CREB3, CREB3L1, CREB3L4, CREB5, CREM, NTRK1, PDPN, CREB1, ATF2, ATF1, CREB3L2, ETV5, NGF, CREB3L3

Caption: A proposed model for podoplanin signaling in the brain neurons. Extracellular NGF (1) binds to LRR or Ig-like domains of its canonical TrkA receptor (2) (it can also bind to p75 receptors not represented here) to induce well established CREB-mediated neuritic outgrowth important for synaptic plasticity and learning and memory. Concomitantly, extracellular NGF (1) can physically interact with podoplanin (3) to modulate podoplanin-related signaling via intracellular partners like Ezrin (4) to promote cytoskeleton reorganization and hence neuritic protrusion or retraction thus affecting the synaptic function. Whether podoplanin can also directly interact with TrkA receptors (“?” in the figure) thus affecting NGF/TrkA-mediated CREB signaling or whether podoplanin may, on its own ability, affect NGF-mediated CREB signaling (5) via a NGF/podoplanin signaling pathway (“??” in the figure) remains to be characterized.
Paper: The brain-tumor related protein podoplanin regulates synaptic plasticity and hippocampus-dependent learning and memory. Ana Cicvaric, et al. Ann Med. 2016 Nov 16;48(8):652-668. PMC5125287, Figure 8
Pathway figure: Brain-tumor related protein podoplanin regulates synaptic plasticity and hippocampus-dependent learning and memory
